NAC (cpd08325) in ModelSEED biochemistry

formula C17H18N2O2, charge 0, mass 282.0; SMILES CC(=O)Nc1ccc(C(=O)Nc2c(C)cccc2C)cc1; InChIKey WWMCCCSLQVOFKE-UHFFFAOYSA-N

KEGG C11486

Formed in:
- NAC [outside] <=> NAC [inside] (rxn05623)
Consumed in:
- H+ + PRPP + NAC => PPi + Nicotinate ribonucleotide (rxn13859)
- H+ + alpha-Ribazole 5'-phosphate + NAC => Nicotinate ribonucleotide + Dimethylbenzimidazole (rxn13861)